RFC complex

Organism: Homo sapiens

Subunits:
Replication factor C subunit 1 (RFC1, UniProt P35251)
Replication factor C subunit 2 (RFC2, UniProt P35250). The elongation of primed DNA templates by DNA polymerase delta and epsilon requires the action of the accessory proteins proliferating cell nuclear antigen (PCNA) and activator 1. This subunit binds ATP (By similarity).
Replication factor C subunit 3 (RFC3, UniProt P40938). The elongation of primed DNA templates by DNA polymerase delta and epsilon requires the action of the accessory proteins proliferating cell nuclear antigen (PCNA) and activator 1.
Replication factor C subunit 4 (RFC4, UniProt P35249). The elongation of primed DNA templates by DNA polymerase delta and epsilon requires the action of the accessory proteins proliferating cell nuclear antigen (PCNA) and activator 1. This subunit may be involved in the elongation of the multiprimed DNA template.
Replication factor C subunit 5 (RFC5, UniProt P40937). The elongation of primed DNA templates by DNA polymerase delta and epsilon requires the action of the accessory proteins proliferating cell nuclear antigen (PCNA) and activator 1.